Ortholog: PRELI domain-containing protein 3, mitochondrial
KEGG ortholog K27966
Symbol: PRELID3, UPS2, UPS3

## Genes in model organisms
  Homo sapiens (human): PRELID3A, PRELID3B
  Drosophila melanogaster (fruit fly): slmo
  Saccharomyces cerevisiae (budding yeast): UPS3, UPS2
  Rattus norvegicus (rat): Prelid3b, Prelid3a
